Type: chemical
Organism: Homo sapiens

Targets:
- [this chemical] down-regulates PTPN1 by chemical inhibition. Other

Regulator: (E)-3-tosylacrylonitrile
Identifier: CHEBI:85928